Pharmacological targeting of the PDGF-CC signaling pathway for blood-brain barrier restoration in neurological disorders
Pharmacological targeting of the PDGF-CC signaling pathway for blood-brain barrier restoration in neurological disorders. Sebastian A. Lewandowski, et al. Pharmacol Ther. ;167:108-119. PMC5341142, F3

Active PDGF-CC ligand can be targeted with neutralising antibodies to prevent receptor binding. In similar fashion ligand binding to PDGFR-α can be prevented by antibodies targeting the extracellular domains of the receptor. PDGFR-α intracellular domain phosphorylation and signaling activity can be reduced with tyrosine kinase inhibitors. For detailed description see .

Candidate Homo sapiens genes, from OCR of the figure and alias matching: PDGFRA, PDGFC
